MNXR202607: reaction in the MetaNetX namespace

Reaction: GDP (MNXM1103285) + beta-D-Gal-(1->4)-[alpha-L-Fuc-(1->3)]-beta-D-GlcNAc-(1->3)-beta-D-Gal-(1->4)-D-Glc (MNXM1371696) + H(+) (MNXM1) = beta-D-Gal-(1->4)-beta-D-GlcNAc-(1->3)-beta-D-Gal-(1->4)-D-Glc (MNXM1107692) + GDP-beta-L-fucose (MNXM1364176)
Mass and charge balanced.

The same reaction in each source database:
- Rhea 77187: beta-D-Gal-(1->4)-beta-D-GlcNAc-(1->3)-beta-D-Gal-(1->4)-D-Glc + GDP-beta-L-fucose = beta-D-Gal-(1->4)-[alpha-L-Fuc-(1->3)]-beta-D-GlcNAc-(1->3)-beta-D-Gal-(1->4)-D-Glc + GDP + H(+)
